Automatic matches of the figure's words to Homo sapiens gene names (unchecked): HMGB1, AMT, CDK5, PTEN, IGF1, STAT3, UNK, LAT
Automatic matches of the figure's words to Mus musculus gene names (unchecked): Hmgb1, Ad, st, Amt, Cdk5, Pten, Pat, Stat3, Unk, Lat

Caption: Ten of the 14 QCNE pathways that contain any of the key molecules consistently identified in the top 10 canonical pathways, upstream regulators, or networks regulated by predicted top upstream regulators in the IPA for core analysis of molecules affected by both EtOH and COVID‐19 via literature, RNA‐seq, and QCNE: HMGB1 signaling, IL‐1 signaling, IL‐6 signaling, IL‐2 signaling, SAPK/JNK signaling, PGDF signaling, PTEN signaling, CDK5 signaling, IGF‐1 signaling, and inhibition of ARE‐mediated mRNA degradation pathway.
Paper: Network Meta‐Analysis on the Mechanisms Underlying Alcohol Augmentation of COVID‐19 Pathologies. Wenfei Huang, et al. Alcohol Clin Exp Res. 2021 Mar 20 ;45(4):675-688. PMC8014161, F11
Pathway figure: Network Meta‐Analysis on the Mechanisms Underlying Alcohol Augmentation of COVID‐19 Pathologies
